Zolmitriptan (JAN/USP/INN)
KEGG drug D00415
Also called: Zomig (TN)

Properties
* Formula: C16H21N3O2
* Exact mass: 287.1634
* Mol weight: 287.36

Efficacy
* Antimigraine, Vasoconstrictor, Serotonin receptor agonist

Targets
* HTR1B
* HTR1D

Pathways of the targets
* Neuroactive ligand-receptor interaction (hsa04080)
* Serotonergic synapse (hsa04726)

Metabolism
* Enzyme: CYP1A2, MAOA

Class
* Analgesic
* DG01484  5-HT1B-receptor agonist
* DG01485  5-HT1D-receptor agonist
* DG01518  5-HT1B/1D-receptor agonist
* DG01943  Triptan
* Metabolizing enzyme substrate
* DG01892  CYP1A2 substrate
* DG02917  MAO substrate
* DG03178  MAOA substrate

Products
* ZOLMITRIPTAN (Ajanta Pharma Limited), ZOLMITRIPTAN (Alembic Pharmaceuticals Limited), ZOLMITRIPTAN (Alembic Pharmaceuticals Limited), ZOLMITRIPTAN (Amneal Pharmaceuticals), ZOLMITRIPTAN (Aurobindo Pharma Limited), ZOLMITRIPTAN (BluePoint Laboratories), ZOLMITRIPTAN (CELLTRION USA), ZOLMITRIPTAN (Cadila Healthcare Limited), ZOLMITRIPTAN (Cadila Healthcare Limited), ZOLMITRIPTAN (Cipla USA), ZOLMIPTRIPTAN (Glenmark Pharmaceuticals), ZOLMITRIPTAN (Glenmark Pharmaceuticals), ZOLMITRIPTAN (Ingenus Pharmaceuticals), ZOLMITRIPTAN (Jubilant Cadista Pharmaceuticals), ZOLMITRIPTAN OD (Jubilant Cadista Pharmaceuticals), ZOLMITRIPTAN (Medstone Pharma LLC), ZOLMITRIPTAN (PLD Acquisitions LLC DBA Avéma Pharma Solutions), ZOLMITRIPTAN (Rising Pharma Holdings), ZOLMITRIPTAN (Rising Pharmaceuticals), ZOLMITRIPTAN (Rising Pharmaceuticals), ZOLMITRIPTAN (Zydus Pharmaceuticals (USA)), ZOLMITRIPTAN (Zydus Pharmaceuticals (USA))

Classification
* Anatomical Therapeutic Chemical (ATC) classification > N NERVOUS SYSTEM > N02 ANALGESICS > N02C ANTIMIGRAINE PREPARATIONS > N02CC Selective serotonin (5HT1) agonists > N02CC03 Zolmitriptan
* USP drug classification > Antimigraine Agents > Serotonin (5-HT) Receptor Agonists > Zolmitriptan
* Therapeutic category of drugs in Japan > 2  Agents affecting individual organs > 21  Cardiovascular agents > 216  Vasoconstrictors > 2160  Vasoconstrictors
* Drug groups > Analgesic > DG01484  5-HT1B-receptor agonist
* Drug groups > Analgesic > DG01485  5-HT1D-receptor agonist
* Drug groups > Analgesic > DG01518  5-HT1B/1D-receptor agonist
* Drug groups > Analgesic > DG01943  Triptan
* Drug groups > Metabolizing enzyme substrate > DG01892  CYP1A2 substrate
* Drug groups > Metabolizing enzyme substrate > DG02917  MAO substrate > DG03178  MAOA substrate
* Target-based classification of drugs > G Protein-coupled receptors > Rhodopsin family > Serotonin > HTR1B
* Target-based classification of drugs > G Protein-coupled receptors > Rhodopsin family > Serotonin > HTR1D
* New drug approvals in Japan [br08318.html] > Drugs with new active ingredients
* Drug metabolizing enzymes and transporters [br08309.html] > Drug metabolizing enzymes

Comment
* Sumatriptan derivative
* Same as: C07218
* Therapeutic category: 2160
* ATC code: N02CC03
* Product: D00415<JP/US>

Cross-references
* CAS: 139264-17-8
* PubChem: 7847481
* ChEBI: 10124
* LigandBox: D00415
* J-GLOBAL: J694.097H
